ctns (ZFIN:ZDB-GENE-050522-352)
GO-CAM causal activity model. Organism: Danio rerio.

Annotated activities:
- ctns acts causally upstream of or within glomerular filtration [mutant phenotype: PMID 28198397]
- ctns acts causally upstream of or within regulation of autophagy [mutant phenotype: PMID 29323117]
- ctns acts causally upstream of or within renal absorption [mutant phenotype: PMID 28198397]